ctsd (ZFIN:ZDB-GENE-010131-8)
GO-CAM causal activity model. Organism: Danio rerio.

Annotated activities:
- ctsd acts causally upstream of or within response to bacterium [direct assay: PMID 15829308]
- ctsd acts causally upstream of or within retinal pigment epithelium development [mutant phenotype: PMID 21747967]
- ctsd acts causally upstream of or within muscle structure development [mutant phenotype: PMID 23464837]